Circular RNAs as emerging regulators in COVID-19 pathogenesis and progression
Circular RNAs as emerging regulators in COVID-19 pathogenesis and progression. Xiaojun Gao, et al. Front Immunol. 2022;13:980231. PMC9681929, F2

CircRNAs function as miRNA sponges to influence viral replication. (A) A quintuple ceRNA network exists in SARS-CoV-1 infection that includes one miRNA (MMU-miR-124-3p), one lncRNA (Gm26917), one TF (Stat2), one mRNA (Ddx58) and two circRNAs (Ppp1r10, C330019G07Rik). They form a closed 3-node miRNA feed-forward loop and a 4-node ceRNA network, respectively. Upregulation of Ddx58 leads to reprogramming of miRNA splicing events, resulting in downregulation of miRNA expression. Meanwhile, the helicase domain of the RIG-I/Ddx58 receptor can interact with SARS-CoV-1 nonstructural protein 13 (NSP13) to initiate the viral life cycle. Furthermore, Ppp1r10 and C330019G07Rik act as sponges for miR-124-3p, inhibiting miR-124-3p expression, which in turn impedes Ddx58 degradation and further inhibits SARS-CoV-1 replication (). (B) circ_0067985 derived from the FNDC3B gene and circ_0006275 derived from the CNOT1 gene serve as miR-127 and miR-2392 sponges, respectively, to regulate the downstream expression of MAP3K9, MYO15B, SPOCK1, MEF2C, USP15 and ZBTB11. Of these, the upstream regulator of the MAPK pathway, MAP3K9, further regulates the downstream ERK/MAPK pathway to inhibit MERS-CoV replication ().

Possible Homo sapiens genes, matched automatically to the figure's text: PPP1R10, STAT2, USP15, FNDC3B, MAP3K9, MEF2C, ZBTB11, SPOCK1, MIR2392, CNOT1
Possible Mus musculus genes, matched automatically to the figure's text: Ppp1r10, Gm26917, Stat2, Usp15, Fndc3b, Map3k9, Mef2c, Zbtb11, Spock1, Cnot1
